Dynlt2a1 (MGI:MGI:98642)
GO-CAM causal activity model. Organism: Mus musculus.

Annotated activities:
- Dynlt2a1 acts causally upstream of or within microtubule-based movement [direct assay: PMID 11278908]
- Dynlt2a1 has protein binding; input Spag6l [physical interaction: PMID 31146259]
- Dynlt2a1 has protein binding; input Csnk2b [physical interaction: PMID 12849985]
Other statements:
- Dynlt2a1 (located in cytosol (part of spermatid)) [direct assay: PMID 19778998]
- Dynlt2a1 (located in cytosol (part of spermatocyte)) [direct assay: PMID 19778998]
- Dynlt2a1 (located in membrane (part of sperm)) [direct assay: PMID 7601308]
- Dynlt2a1 (located in sperm flagellum (part of sperm)) [direct assay: PMID 7601308]
- Dynlt2a1 (part of cytoplasmic dynein complex) [direct assay: PMID 11278908]